Text mining of the figure suggests these Homo sapiens genes: MFAP1

Caption: Ingenuity pathways analysis canonical pathway of fatty acid β-oxidation. The array data set was overlaid on this canonical pathway. Gray diamond denotes only differentially regulated (downregulated) gene in cTKO hearts. 1.3.8.- denotes isovaleryl-CoA dehydrogenase (IVD).
Paper: TXNIP regulates myocardial fatty acid oxidation via miR-33a signaling. Junqin Chen, et al. Am J Physiol Heart Circ Physiol. 2016 Jul 1;311(1):H64-H75. PMC4967210, F4
Pathway figure: Ingenuity pathways analysis canonical pathway of fatty acid Beta-oxidation
